SynGO synapse annotation of Kcna3
GO-CAM causal activity model. Organism: Rattus norvegicus.
Rationale: Immunostaining in Calyx in wistar Rats. 22/1/2017 Pim: -Fig.5 bargraph: synaptophysin-colocalized Kv signal is regarded as presynaptic localization. The remaining signal (exlcluding the nucleus) is caused by Kv localized to the soma of MNTB cells; for the calyx of held these are considered to represent postsynaptic Kv channels. [see: http://www.nature.com/neuro/journal/v8/n4/images/nn0405-402-F1.gif] -"Intrinsic component ..." element derived from the TM domains of the Kv channel subunit.. Experimental description: MM: Immunocytochemistry. Wistar rats (13-15 d old) were anesthetized with Nembutal and transcardially perfused with a fixative (4% parafor- maldehyde and 0.1% picric acid in 0.1 M sodium phosphate, pH 7.4). After fixation, rats were decapitated, and tissue blocks of the brainstem including the MNTB region were removed for postfixation for 1 d at 4°C

Annotated activities:
1. activity of Kcna3 [PMID 14614103]
   occurs in: postsynaptic membrane (part of calyx of Held) [PMID 14614103]

2. activity of Kcna3 [PMID 14614103]
   occurs in: postsynaptic membrane (part of glutamatergic synapse (part of brainstem)) [PMID 14614103]

Gene products: Kcna3